MNXR114598: gentamicin C2 epimerase

Reaction: gentamycin C2 (MNXM738026) = gentamycin C2a (MNXM98396)
Mass and charge balanced.
EC numbers: 5.1.99; 5.1.99.-

The same reaction in each source database:
- KEGG R11300: Gentamicin C2 <=> Gentamicin C2a
- MetaCyc RXN-13241 (gentamicin C2 epimerase): gentamicin C2 => gentamicin C2a
- Rhea 81579: gentamycin C2 = gentamycin C2a
- ModelSEED rxn23495 (gentamicin C2 epimerase; RXN-13241.c): Gentamicin C2 = gentamicin C2a
